Relations of Homo sapiens HSD17B4 in HumanCyc, through Pathway Commons
These relations were computed from reaction records, so a cited paper may support only one of the underlying steps.

HSD17B4 catalyses a step that follows the step catalysed by ECI1 [PMID 7775433, 8902629, 9089413, 11356164]; ECI2 [PMID 2303409, 7775433, 7876265, 8902629, 9089413, 10419495 and 7 more].